Reaction: Delta-3,4,5,6-tetrachlorocyclohexene <-> 2 Cl- + 5,6-Dichloro-1,3-cyclohexadiene (SABIO-RK)
Pathways: Chlorocyclohexane and chlorobenzene degradation; Microbial metabolism in diverse environments
KEGG Reaction: R05534